MNXR195032: NAD(P)H dehydrogenase (quinone)

Reaction: 2,3-Dichloro-5,6-dicyanohydroquinone (MNXM1133054) + NADP(+) (MNXM5) = 2,3-Dichloro-5,6-dicyano-1,4-benzoquinone (MNXM1133055) + H(+) (MNXM1) + NADPH (MNXM738702)
Mass and charge balanced.
Compounds:
- 2,3-Dichloro-5,6-dicyanohydroquinone (MNXM1133054; sabiorkM:31762), C8H2Cl2N2O2, charge 0, SMILES N#CC1=C(C#N)C(O)=C(Cl)C(Cl)=C1O
- NADP(+) (MNXM5; chebi:58349), C21H25N7O17P3, charge -3, SMILES NC(=O)C1=CC=C[N+]([C@@H]2O[C@H](COP(=O)([O-])OP(=O)([O-])OC[C@H]3O[C@@H](N4C=NC5=C4N=CN=C5N)[C@H](OP(=O)([O-])[O-])[C@@H]3O)[C@@H](O)[C@H]2O)=C1
- 2,3-Dichloro-5,6-dicyano-1,4-benzoquinone (MNXM1133055; sabiorkM:31763), C8Cl2N2O2, charge 0, SMILES N#CC1=C(C#N)C(=O)C(Cl)=C(Cl)C1=O
- H(+) (MNXM1; mnx:PROTON), H, charge 1, SMILES [H+]
- NADPH (MNXM738702; chebi:57783), C21H26N7O17P3, charge -4, SMILES NC(=O)C1=CN([C@@H]2O[C@H](COP(=O)([O-])OP(=O)([O-])OC[C@H]3O[C@@H](N4C=NC5=C4N=CN=C5N)[C@H](OP(=O)([O-])[O-])[C@@H]3O)[C@@H](O)[C@H]2O)C=CC1
EC numbers: 1.6.5.2 (NAD(P)H dehydrogenase (quinone))

The same reaction in each source database:
- SABIO-RK 15617: H+ + NADPH + 2,3-Dichloro-5,6-dicyano-1,4-benzoquinone = NADP+ + 2,3-Dichloro-5,6-dicyanohydroquinone
